Pathway figure: Sphingosine-1-phosphate signaling in Leishmania donovani infection in macrophages
Paper: Sphingosine-1-phosphate signaling in Leishmania donovani infection in macrophages. Mohd Arish, et al. PLoS Negl Trop Dis. 2018 Aug;12(8):e0006647. PMC6118390, F8
Automatic matches of the figure's words to Homo sapiens gene names (unchecked): MAPK13, MAPK12, MAPK8, MAPK14, MAPK1, MAPK3, IL10, IL12B, MAPK11, SPHK1, IL12A, MAPK9, MAPK10

Caption: S1P leads to the decrease in L. donovani induced ERK1/2 pathways and activation of p38 pathway that limits the infection. Infection of L. donovani leads to decrease in sphK1 phosphorylation leading to decrease in S1P that favors parasite growth.
